References for The Hepcidin (Hepcidin) Family (TC 8.A.37)

Ehsani, S. (2020). COVID-19 and iron dysregulation: distant sequence similarity between hepcidin and the novel coronavirus spike glycoprotein. Biol Direct 15: 19.
Le Gac G., Ka C., Joubrel R., Gourlaouen I., Lehn P., Mornon JP., Ferec C. and Callebaut I. (2013). Structure-function analysis of the human ferroportin iron exporter (SLC40A1): effect of hemochromatosis type 4 disease mutations and identification of critical residues. Hum Mutat. 34(10):1371-80.
Li GF., Xu YJ., He YF., Du BC., Zhang P., Zhao DY., Yu C., Qin CH. and Li K. (2012). Effect of hepcidin on intracellular calcium in human osteoblasts. Mol Cell Biochem. 366(1-2):169-74.
Rice, A.E., M.J. Mendez, C.A. Hokanson, D.C. Rees, and P.J. Björkman. (2009). Investigation of the biophysical and cell biological properties of ferroportin, a multipass integral membrane protein iron exporter. J. Mol. Biol. 386: 717-732.